1,2-beta-Oligomannan
KEGG compound C21335
Also called: 1,2-beta-D-Mannooligosaccharide; [(1->2)-beta-D-Mannosyl]n

## Properties
- Formula: H2O(C6H10O5)n

## Reactions
- 1,2-beta-Oligomannan(n) + Orthophosphate <=> 1,2-beta-Oligomannan(n-1) + D-Mannose 1-phosphate (R11397, EC 2.4.1.340)
- GDP-mannose + 1,2-beta-Oligomannan(n) <=> GDP + 1,2-beta-Oligomannan(n+1) (R12529, EC 2.4.1.374)

## Comment
- Generic compound in reaction hierarchy
- beta-1,2-Mannobiose (n=2)
- beta-1,2-Mannotriose (n=3)

## Cross-references
- PubChem: 319075059
